TRIKA2 protein kinase complex (TAK1, TAB1, TAB2)

Organism: Homo sapiens

Subunits
TGF-beta-activated kinase 1 and MAP3K7-binding protein 1 (TAB1, UniProt Q15750). May be an important signaling intermediate between TGFB receptors and MAP3K7/TAK1. May play an important role in mammalian embryogenesis.
TGF-beta-activated kinase 1 and MAP3K7-binding protein 2 (TAB2, UniProt Q9NYJ8). Adapter linking MAP3K7/TAK1 and TRAF6. Promotes MAP3K7 activation in the IL1 signaling pathway. The binding of 'Lys-63'-linked polyubiquitin chains to TAB2 promotes autophosphorylation of MAP3K7 at 'Thr-187'. Involved in heart development.
Mitogen-activated protein kinase kinase kinase 7 (MAP3K7, UniProt Q9NZ70), EC 2.7.11.25. Serine/threonine kinase which acts as an essential component of the MAP kinase signal transduction pathway. Plays an important role in the cascades of cellular responses evoked by changes in the environment. Mediates signal transduction of TRAF6, various cytokines including interleukin-1 (IL-1), transforming growth factor-beta (TGFB), TGFB-related factors like BMP2 and BMP4, toll-like receptors (TLR), tumor necrosis factor receptor CD40 and B-cell receptor (BCR). Ceramides are also able to activate MAP3K7/TAK1. Once activated, acts as an upstream activator of the MKK/JNK signal transduction cascade and the p38 MAPK signal transduction cascade through the phosphorylation and activation of several MAP kinase kinases like MAP2K1/MEK1, MAP2K3/MKK3, MAP2K6/MKK6 and MAP2K7/MKK7. These MAP2Ks in turn activate p38 MAPKs, c-jun N-terminal kinases (JNKs) and I-kappa-B kinase complex (IKK). Both p38 MAPK and JNK pathways control the transcription factors activator protein-1 (AP-1), while nuclear factor-kappa B is activated by IKK. MAP3K7 activates also IKBKB and MAPK8/JNK1 in response to TRAF6 signaling and mediates BMP2-induced apoptosis. In osmotic stress signaling, plays a major role in the activation of MAPK8/JNK1, but not that of NF-kappa-B. Promotes TRIM5 capsid-specific restriction activity.

Regulation
TNF receptor-associated factor 6 activates (+) TRIKA2 protein kinase complex (TAK1, TAB1, TAB2)
TRIKA2 protein kinase complex (TAK1, TAB1, TAB2) activates (+) I(kappa)B(alpha)-NF(kappa)Bp50-NF(kappa)Bp65 complex